Acetylornithine aminotransferase, chloroplastic/mitochondrial (WIN1, UniProt Q9M8M7)

Organism: Arabidopsis thaliana
EC: 2.6.1.11

Function:
Involved in the biosynthesis of citrulline (By similarity). Essential gene that modulates defense response to pathogenic bacteria, conferring susceptibility and repressing salicylic acid (SA) accumulation.

Reactions catalysed:
N-Acetyl-L-glutamate 5-semialdehyde + L-Glutamic acid => Oxoglutaric acid + N-Acetylornithine